4 Fe(III)-[cytochrome cL] + methanol + H2O = 4 Fe(II)-[cytochrome cL] + formate + 5 H(+)
Rhea reaction RHEA:56272

Left side:
- 4 x Fe(III)-[cytochrome cL]: GENERIC:12863; reactive part Fe(3+) (CHEBI:29034)
- methanol: CHEBI:17790; formula CH4O, charge 0; SMILES CO
- H2O [water]: CHEBI:15377; formula H2O, charge 0; SMILES O
Right side:
- 4 x Fe(II)-[cytochrome cL]: GENERIC:12864; reactive part Fe(2+) (CHEBI:29033)
- formate: CHEBI:15740; formula CHO2, charge -1; SMILES O=C[O-]
- 5 x H(+) [hydron]: CHEBI:15378; formula H, charge 1; SMILES [H+]
Reaction SMILES (left to right): [Fe+3].[Fe+3].[Fe+3].[Fe+3].CO.[H]O[H]>>[Fe+2].[Fe+2].[Fe+2].[Fe+2].[H]C(=O)[O-].[H+].[H+].[H+].[H+].[H+]
Status: approved, chemically balanced.

Enzymes curated in Swiss-Prot (1 proteins, 1 organisms):
- Methylacidiphilum fumariolicum (strain SolV): xoxF, Lanthanide-dependent methanol dehydrogenase (I0JWN7; physiological direction left-to-right; curator inference; PMID:24034209)

Literature: PMID:24034209, PMID:24816778
